(2R)-3-sulfolactate dehydrogenase (NADP+)
KEGG ortholog K16844
Symbol: comC
EC: 1.1.1.338

Reactions catalysed:
- (2R)-3-Sulfolactate + NADP+ <=> 3-Sulfopyruvate + NADPH + H+ (R07137)

Pathways:
- Cysteine and methionine metabolism (map00270)
- Sulfoquinovose metabolism (map00566)
- Metabolic pathways (map01100)

Functional classification:
- Enzymes > 1. Oxidoreductases > 1.1  Acting on the CH-OH group of donors > 1.1.1  With NAD+ or NADP+ as acceptor > 1.1.1.338  (2R)-3-sulfolactate dehydrogenase (NADP+)

Cross-references:
- COG: COG2055

References:
- Denger K and Cook AM. Racemase activity effected by two dehydrogenases in sulfolactate degradation by Chromohalobacter salexigens: purification of (S)-sulfolactate dehydrogenase. Microbiology 156:967-74 (2010) doi:10.1099/mic.0.034736-0
